Relations of Homo sapiens H2AC20 in Comparative Toxicogenomics Database, through Pathway Commons
This database curates links between chemicals and genes. Its gene-to-gene pairs are inferred by rule, often only because both genes are linked to the same chemical, so the cited papers may not show a direct effect.

H2AC20 has its expression controlled by INS [PMID 28628672].
H2AC20 has its state changed by AQP7 [PMID 11972053, 32406909]; AQP9 [PMID 11972053, 19341753, 32406909]; AS3MT [PMID 28537708, 32406909]; CTSL [PMID 23968587, 32406909]; GSTO1 [PMID 16930657, 32406909]; PNP [PMID 12928150, 19248796, 32406909]; SLCO1B1 [PMID 16479312, 32406909].
H2AC20 is affected by 3-isobutyl-1-methyl-7H-xanthine [PMID 28628672]; Arsenic Trioxide [PMID 25258189]; Bisphenol B [PMID 34186270]; Copper [PMID 24690739]; N(alpha)-methyl-L-tryptophan [PMID 31054353]; aflatoxin B1 [PMID 21641981, 27153756]; arsenite(3-) [PMID 32406909]; benzatropine [PMID 34122009]; benzo[a]pyrene [PMID 22316170, 26238291, 33044785, 35870112]; bis(2-chloroethyl) sulfide [PMID 25102026]; bisphenol A [PMID 28628672, 29275510]; bisphenol F [PMID 28628672, 34186270]; cannabidiol [PMID 34122009]; chloropicrin [PMID 26352163]; cisplatin [PMID 27392435]; clozapine [PMID 34122009]; copper(II) sulfate [PMID 19549813, 20599845]; dexamethasone [PMID 28628672]; disulfiram [PMID 24690739]; doxorubicin [PMID 29803840]; haloperidol [PMID 34122009]; hydroquinone [PMID 23416264]; indometacin [PMID 28628672]; iron dichloride [PMID 35984750]; menadione [PMID 20044591].
H2AC20 is affected by methylisothiazolinone [PMID 31629900]; nickel atom [PMID 16870173]; paracetamol [PMID 29067470]; propanal [PMID 26079696]; quercetin [PMID 19207037]; rotenone [PMID 29955902]; sodium arsenite [PMID 20050688, 34032870, 37682722]; sunitinib [PMID 31533062]; thapsigargin [PMID 29453283]; tunicamycin [PMID 29453283]; valproic acid [PMID 23527032, 29154799]; zoledronic acid [PMID 24714768].
H2AC20 is in a complex with G3BP1.